TRAPPC5: pathway-derived functional interactions
Reactome functional interaction network. Organism: Homo sapiens.

- TRAPPC5 acts on [catalysis, same complex, shared input] RAB1A.
- TRAPPC5 acts on [catalysis] CHM, CHML, GDI1, GDI2.
- TRAPPC5 is acted on by [catalysis] CSNK1D.
- TRAPPC5 is functionally linked, without direction, to [same complex, shared input] AREG, CD59, CNIH1, CNIH2, CNIH3, COL7A1, CTSC, CTSZ, F5, F8, FOLR1, GOLGA2, GORASP1, GOSR2, GRIA1, LMAN1, MCFD2, SEC13, SEC22B, SEC23A, SEC23IP, SEC24A, SEC24B, SEC24C, SEC24D, SEC31A, SERPINA1, STX5, TGFA, TMED10, TMED2, USO1.
- TRAPPC5 is functionally linked, without direction, to [same complex] TRAPPC1, TRAPPC10, TRAPPC11, TRAPPC12, TRAPPC13, TRAPPC2B, TRAPPC2L, TRAPPC3, TRAPPC4, TRAPPC6A, TRAPPC6B, TRAPPC8, TRAPPC9.